Larocque2014 - Metabolic reconstruction of Clostridium difficile pathogenic strain 630 (iMLTC806cdf) (BioModels MODEL1409240004): Phosphonate and phosphate metabolism
Organism: Clostridioides difficile 630
10 reactions.

1. 2-aminoethylphosphonate--pyruvate transaminase, EC 2.6.1.37
   pyruvate + (2-aminoethyl)phosphonate ⇌ L-alanine + Phosphonoacetaldehyde  (cytosol)

2. 3-phosphonopyruvate carboxy-lyase, EC 4.1.1.82
   3-Phosphonopyruvate ⇌ CO2 + Phosphonoacetaldehyde  (cytosol)

3. 2-Phosphonoacetaldehyde phosphonohydrolase, EC 3.11.1.1
   H2O + Phosphonoacetaldehyde → phosphate + acetaldehyde  (cytosol)

4. acetaldehyde:NAD+ oxidoreductase (CoA-acylating), EC 1.2.1.10
   CoA + NAD+ + acetaldehyde ⇌ acetyl-CoA + NADH + H+  (cytosol)

5. phosphonoacetate hydrolase, EC 3.11.1.2
   H2O + NAD+ + Phosphonoacetaldehyde ⇌ NADH + H+ + phosphonoacetate  (cytosol)

6. Phosphonoacetate phosphonohydrolase, EC 3.11.1.2
   H2O + phosphonoacetate ⇌ phosphate + acetate  (cytosol)

7. phosphoenolpyruvate 2,3-phosphonomutase, EC 5.4.2.9
   phosphoenolpyruvate ⇌ 3-Phosphonopyruvate  (cytosol)

8. phosphonate:NAD+ oxidoreductase, EC 1.20.1.1
   H2O + NAD+ + phosphonate ⇌ phosphate + NADH + H+  (cytosol)

9. diphosphate phosphohydrolase, EC 3.6.1.1
   H2O + diphosphate ⇌ 2 phosphate  (cytosol)

10. triphosphate phosphohydrlase, EC 3.6.1.25
   H2O + PPPi ⇌ phosphate + diphosphate  (cytosol)